A KEGG ortholog group

## Functional classification
  KEGG Orthology (KO) > Not Included in Pathway or Brite > Unclassified: metabolism > Enzymes with EC numbers
  Enzymes > 1. Oxidoreductases > 1.1  Acting on the CH-OH group of donors > 1.1.1  With NAD+ or NADP+ as acceptor > 1.1.1.326  this ortholog

Name of this ortholog: zerumbone synthase
KEGG ortholog K21837
Symbol: ZSD1
EC: 1.1.1.326

## Cross-references
  GO: 0102069

## References
  Okamoto S et al. A short-chain dehydrogenase involved in terpene metabolism from Zingiber zerumbet. FEBS J 278:2892-900 (2011) doi:10.1111/j.1742-4658.2011.08211.x
